methylglucoside
Homo sapiens, Comparative Toxicogenomics Database, MeSH C027020

Interactions in context:
- Apigenin analog inhibits the reaction [SLC5A1 protein results in increased uptake of methylglucoside] (PMID 17495124)
- Galactose inhibits the reaction [[Sodium co-treated with SLC5A1 protein] results in increased uptake of methylglucoside] (PMID 16300400)
- Glucose inhibits the reaction [[Sodium co-treated with SLC5A1 protein] results in increased uptake of methylglucoside] (PMID 16300400)
- isoquercitrin inhibits the reaction [SLC5A1 protein results in increased uptake of methylglucoside] (PMID 17495124)
- luteolin 4'-O-glucoside inhibits the reaction [SLC5A1 protein results in increased uptake of methylglucoside] (PMID 17495124)
- Luteolin inhibits the reaction [SLC5A1 protein results in increased uptake of methylglucoside] (PMID 17495124)
- naringenin inhibits the reaction [SLC5A1 protein results in increased uptake of methylglucoside] (PMID 17495124)
- Phlorhizin inhibits the reaction [SLC5A1 protein results in increased uptake of methylglucoside] (PMID 17288452, 17983207)
- Phlorhizin inhibits the reaction [[Sodium co-treated with SLC5A1 protein] results in increased uptake of methylglucoside] (PMID 16300400)
- Quercetin inhibits the reaction [SLC5A1 protein results in increased uptake of methylglucoside] (PMID 17495124)
- SLC5A1 protein binds to methylglucoside (PMID 17983207)
- SLC5A1 protein results in increased uptake of methylglucoside (PMID 17288452, 17495124, 17983207)
- [Sodium co-treated with SLC5A1 protein] results in increased uptake of methylglucoside (PMID 16300400)
- spiraeoside inhibits the reaction [SLC5A1 protein results in increased uptake of methylglucoside] (PMID 17495124)

Effects on cell and tissue processes:
- [bisphenol F affects metabolic process] which affects the abundance of methylglucoside, in Colon (PMID 34774955)
